MNXR180572: JM_Cre_643

Reaction: ATP [side 1] + L-isoleucine [side 1] = ADP [side 1] + L-isoleucine [side 2]
Not balanced or not checked. Transport between compartments.
Compounds:
- ATP (MNXM3; chebi:30616), C10H12N5O13P3, charge -4, SMILES NC1=NC=NC2=C1N=CN2[C@@H]1O[C@H](COP(=O)([O-])OP(=O)([O-])OP(=O)([O-])[O-])[C@@H](O)[C@H]1O
- L-isoleucine (MNXM728337; chebi:58045), C6H13NO2, charge 0, SMILES CC[C@H](C)[C@H]([NH3+])C(=O)[O-]
- ADP (MNXM40333; chebi:456216), C10H12N5O10P2, charge -3, SMILES NC1=NC=NC2=C1N=CN2[C@@H]1O[C@H](COP(=O)([O-])OP(=O)([O-])[O-])[C@@H](O)[C@H]1O

The same reaction in each source database:
- ModelSEED rxn34123 (JM_Cre_643): ATP [inside] + Isoleucine [inside] = ADP [inside] + Isoleucine [outside]
